Published model iRS1597: Inositol phosphate metabolism
Organism: Arabidopsis thaliana
9 reactions and 19 genes.
The model file names no subsystems; reactions are grouped by the subsystem or pathway that their identifiers have in BiGG, VMH, KEGG or MetaCyc, so a group may be only a fragment of its pathway.

1. 1D-myo-Inositol 4-phosphate phosphohydrolase
   Orthophosphate + myo-Inositol -> H2O + myo-Inositol 4-phosphate  (cytoplasm)
   Genes: VTC4 [AT3G02870]

2. ATP:1-phosphatidyl-1D-myo-inositol 3-phosphotransferase
   ADP + 2 H+ + 1-Phosphatidyl-1D-myo-inositol 3-phosphate -> ATP + 1-Phosphatidyl-D-myo-inositol  (cytoplasm)
   Genes: VPS34 [AT1G60490]

3. 1-Phosphatidyl-D-myo-inositol inositolphosphohydrolase
   H2O + 1-Phosphatidyl-D-myo-inositol <-> H+ + 1,2-Diacyl-sn-glycerol + Inositol 1-phosphate  (cytoplasm)
   Genes: NPC1 [AT1G07230]

4. D-myo-Inositol-1,4-bisphosphate 1-phosphohydrolase
   H2O + 1D-myo-Inositol 1,4-bisphosphate -> Orthophosphate + myo-Inositol 4-phosphate  (cytoplasm)
   Genes: SAL1 [AT5G63980]

5. D-myo-Inositol 1,3,4-trisphosphate 1-phosphohydrolase
   H2O + 1D-myo-Inositol 1,3,4-trisphosphate -> Orthophosphate + D-myo-Inositol 3,4-bisphosphate  (cytoplasm)
   Genes: SAL1 [AT5G63980]

6. Phosphatidylinositol-3,4,5-trisphosphate 3-phosphohydrolase
   H2O + Phosphatidylinositol-3,4,5-trisphosphate -> Orthophosphate + 1-Phosphatidyl-D-myo-inositol 4,5-bisphosphate  (cytoplasm)
   Genes: PEN2 [AT3G19420] or PEN3 [AT3G50110]

7. ATP:1-phosphatidyl-1D-myo-inositol-4-phosphate 5-phosphotransferase
   ADP + 2 H+ + 1-Phosphatidyl-D-myo-inositol 4,5-bisphosphate -> ATP + 1-Phosphatidyl-1D-myo-inositol 4-phosphate  (cytoplasm)
   Genes: (AT1G10900 and AT1G60890 and FAB1C [AT1G71010] and PIP5K3 [AT2G26420] and PIP5K5 [AT2G41210] and PIP5K6 [AT3G07960] and PIP5K9 [AT3G09920] and FAB1B [AT3G14270] and PIP5K4 [AT3G56960] and FAB1A [AT4G33240]) or PIP5K1 [AT1G21980] or PIP5K2 [AT1G77740]

8. ATP:1-Phosphatidyl-1D-myo-inositol 4-phosphotransferase
   ADP + 2 H+ + 1-Phosphatidyl-1D-myo-inositol 4-phosphate -> ATP + 1-Phosphatidyl-D-myo-inositol  (cytoplasm)
   Genes: ATPI4K ALPHA [AT1G49340]

9. ATP:1D-myo-inositol 1,3,4,5,6-pentakisphosphate 2-phosphotransferase
   ATP + 1D-myo-Inositol 1,3,4,5,6-pentakisphosphate -> ADP + 2 H+ + myo-Inositol hexakisphosphate  (cytoplasm)

Genes: VTC4, NPC1, ATPI4K ALPHA, VPS34, SAL1, AT1G10900, AT1G60890, FAB1C, PIP5K3, PIP5K5, PIP5K6, PIP5K9, FAB1B, PIP5K4, FAB1A, PIP5K1, PIP5K2, PEN2, PEN3